Organism: Bacillus subtilis 168
Source: DBTBS 4.1

Genes; Synonyms; Direction; Genome position; function, COG ID and conserved groups, where given
hemA; -; 2877766..2879133; COG0373H; hemA-BAC-1 hemA-BAC-2 hemA-STA
hemX; -; 2876928..2877758; COG0755O; hemX-STA
hemC; -; 2875951..2876895; COG0181H; hemC-BAC-1 hemC-BAC-2 hemC-STA
hemD; -; 2875173..2875961; COG1587H
hemB; -; 2874202..2875176; COG0113H
hemL; hemK; -; 2872880..2874172; COG0001H; x0761-STA
Operon evidence: genetic modification of hemL
Reference: Hansson M, et al. (1991)
Comments:
Binding factor
Regulation; Location; Absolute position; Binding seq.(cis-element); Experimental evidence
PerR; Negative; ND; 2879194..2879222; AGAAACTATGTTATAATTATTATAAATAA
Herbig AF, et al. (2001): FT
PerR; Negative; ND; 2879148..2879189; TTCTATGTTAGAATGATTATAAATTAAGATTGGGTGTTGGGG
Herbig AF, et al. (2001): FT
SigA; Promoter; ND; 2879182..2879249; TTTTAAAATCTGTTCACATTTTGTGAAAGAAACTATGTTATAATTATTATAAATAATGAGTTCTATGT
Hansson M, et al. (1991): S1
Terminator sequence; Absolute position; Position from stop codon; Free energy [kcal/mol]
Downstream of
GAAAACCGGTATCAAGGACTCCTTGTGCCGGTTTTTTCGTGCTCTC >>>>>>>>>>>> <<<<<<<<<<<
hemL

Regulated operon: hemAXCDBL
